iECW_1372: Folate Metabolism
Organism: Escherichia coli W
9 reactions and 10 genes.

reaction | equation | compartment | EC | gene rule | PMID
GCALDD: Glycolaldehyde dehydrogenase | Glycolaldehyde + H2O + NAD+ => Glycolate + 2 H+ + NADH | cytosol | 1.2.1.21 | aldA | -
FTHFD: Formyltetrahydrofolate deformylase | 10-Formyltetrahydrofolate + H2O => Formate + H+ + 5,6,7,8-Tetrahydrofolate | cytosol | 3.5.1.10 | purU | -
FTHFLi: Formate-tetrahydrofolate ligase | ATP + Formate + 5,6,7,8-Tetrahydrofolate => 10-Formyltetrahydrofolate + ADP + Phosphate | cytosol | 6.3.4.3 | - | -
MTHFC: Methenyltetrahydrofolate cyclohydrolase | H2O + 5,10-Methenyltetrahydrofolate <=> 10-Formyltetrahydrofolate + H+ | cytosol | 3.5.4.9, 1.5.1.15 | folD | -
GLYCL: Glycine Cleavage System | Glycine + NAD+ + 5,6,7,8-Tetrahydrofolate => CO2 + 5,10-Methylenetetrahydrofolate + NADH + Ammonium | cytosol | 1.4.4.2, 1.8.1.4, 2.1.2.10 | gcvH and gcvP and gcvT and lpd | -
MTHFD: Methylenetetrahydrofolate dehydrogenase (NADP) | 5,10-Methylenetetrahydrofolate + NADP+ <=> 5,10-Methenyltetrahydrofolate + NADPH | cytosol | 1.5.1.5 | folD | -
THFAT: Tetrahydrofolate aminomethyltransferase | H2O + 5,10-Methenyltetrahydrofolate => 5-Formyltetrahydrofolate + H+ | cytosol | 2.1.2.10 | glyA | -
FOMETRi: Aminomethyltransferase | 5-Formyltetrahydrofolate + H+ => H2O + 5,10-Methenyltetrahydrofolate | cytosol | 2.1.2.10 | ygfA | -
MTHFR2: 5,10-methylenetetrahydrofolate reductase (NADH) | 2 H+ + 5,10-Methylenetetrahydrofolate + NADH => 5-Methyltetrahydrofolate + NAD+ | cytosol | 1.5.1.20 | metF | -

Genes: purU, aldA, gcvH, gcvP, gcvT, lpd, ygfA, folD, metF, glyA